SBML model, repository marinaEM/Hipathia_IFN1_Renin-Angiotensin_analysis: 936

Organism: Homo sapiens


Species
- TRAF3_TBK1_IKBKE_complex_cell: symbol csa25; levels 0-1; hgnc TBK1; Ensembl ENSG00000183735; UniProt Q9UHD2 TBK1; refseq NM_013254; hgnc 11584; EC 2.7.11.1; GeneID 29110; GeneID 9641
- TRAF3_TANK_TBK1_IKKepsilon_complex: symbol csa29; levels 0-1; hgnc TBK1; Ensembl ENSG00000183735; UniProt Q9UHD2 TBK1; refseq NM_013254; hgnc 11584; EC 2.7.11.1; GeneID 29110; GeneID 10010
- Orf8_complex: symbol csa27; levels 0-1; fixed
- IkB_p50_p65_complex_cell: symbol csa41; levels 0-1; hgnc 9955; Ensembl ENSG00000173039; GeneID 5970; refseq NM_021975; hgnc RELA; UniProt Q04206 RELA; GeneID 4790; Ensembl ENSG00000109320
- TLR3_TRIF_RIPK1_complex: symbol csa38; levels 0-1; UniProt O15455 TLR3; Ensembl ENSG00000164342; refseq NM_003265; GeneID 7098; hgnc TLR3; hgnc 11849
- JAK1_TYK2_complex: symbol csa9; levels 0-1; hgnc JAK1; EC 2.7.10.2; hgnc 6190; GeneID 3716; Ensembl ENSG00000162434; UniProt P23458 JAK1; refseq NM_002227; GeneID 7297
- IFNB1_IFNAR_complex: symbol csa3; levels 0-1; Ensembl ENSG00000171855; hgnc IFNB1; hgnc 5434; UniProt P01574 IFNB1; refseq NM_002176; GeneID 3456; hgnc 5432; UniProt P17181 IFNAR1
- IRF3_homodimer_complex_nucleus: symbol csa46; levels 0-1; hgnc 6118; UniProt Q14653 IRF3; Ensembl ENSG00000126456; refseq NM_001571; hgnc IRF3; GeneID 3661
- STAT1/2_IRF9_complex: symbol csa4; levels 0-1; UniProt P52630 STAT2; hgnc STAT2; hgnc 11363; GeneID 6773; refseq NM_005419; Ensembl ENSG00000170581; refseq NM_007315; hgnc STAT1
- IFNA1_IFNAR_complex: symbol csa2; levels 0-1; hgnc IFNA1; GeneID 3439; refseq NM_024013; UniProt P01562 IFNA1; hgnc 5417; Ensembl ENSG00000197919; hgnc 5432; UniProt P17181 IFNAR1
- NLRP3_inflammasome_complex: symbol csa30; levels 0-1; GeneID 29108; refseq NM_013258; hgnc PYCARD; Ensembl ENSG00000103490; hgnc 16608; UniProt Q9ULZ3 PYCARD; hgnc 16400; refseq NM_004895
- p50_p65_complex_cell: symbol csa21; levels 0-1; GeneID 4790; Ensembl ENSG00000109320; hgnc NFKB1; hgnc 7794; UniProt P19838 NFKB1; refseq NM_003998; hgnc 9955; Ensembl ENSG00000173039
- TRAF3_TBK1_IKBKE_complex_cell_active: symbol csa26; levels 0-1; GeneID 9641; hgnc 14552; refseq NM_001193321; UniProt Q14164 IKBKE; EC 2.7.11.10; hgnc IKBKE; Ensembl ENSG00000263528; hgnc TRAF3
- ISG15_Nsp3_complex: symbol csa48; levels 0-1; Ensembl ENSG00000187608; refseq NM_005101; GeneID 9636; hgnc ISG15; UniProt P05161 ISG15; hgnc 4053; UniProt Nsp3
- IKKa_IKKb_NEMO_complex: symbol csa40; levels 0-1
- MYD88_TRAM_complex: symbol csa20; levels 0-1; GeneID 4615; Ensembl ENSG00000172936; UniProt Q99836 MYD88; hgnc MYD88; hgnc 7562; refseq NM_002468
- p50_p65_complex_nucleus: symbol csa34; levels 0-1; GeneID 4790; Ensembl ENSG00000109320; hgnc NFKB1; hgnc 7794; UniProt P19838 NFKB1; refseq NM_003998; hgnc 9955; Ensembl ENSG00000173039
- TLR4_TRIF_TRAM_complex: symbol csa47; levels 0-1; refseq NM_138554; GeneID 7099; EC 3.2.2.6; hgnc 11850; UniProt O00206 TLR4; hgnc TLR4; Ensembl ENSG00000136869
- TLR3_TRIF_complex: symbol csa37; levels 0-1; UniProt O15455 TLR3; Ensembl ENSG00000164342; refseq NM_003265; GeneID 7098; hgnc TLR3; hgnc 11849
- TBK1_IKBKE_complex: symbol csa19; levels 0-1; hgnc TBK1; Ensembl ENSG00000183735; UniProt Q9UHD2 TBK1; refseq NM_013254; hgnc 11584; EC 2.7.11.1; GeneID 29110; GeneID 9641
- MAPK8/14_complex: symbol csa8; levels 0-1; EC 2.7.11.24; refseq NM_001278547; Ensembl ENSG00000107643; hgnc MAPK8; UniProt P45983 MAPK8; hgnc 6881; GeneID 5599; Ensembl ENSG00000112062
- ISRE_complex: symbol csa6; levels 0-1; UniProt P52630 STAT2; hgnc STAT2; hgnc 11363; GeneID 6773; refseq NM_005419; Ensembl ENSG00000170581; refseq NM_007315; hgnc STAT1
- IkB_p50_p65_complex_cell: symbol csa42; levels 0-1; hgnc 9955; Ensembl ENSG00000173039; GeneID 5970; refseq NM_021975; hgnc RELA; UniProt Q04206 RELA; GeneID 4790; Ensembl ENSG00000109320
- IRF7_homodimer_complex: symbol csa44; levels 0-1; UniProt Q92985 IRF7; Ensembl ENSG00000185507; refseq NM_001572; hgnc IRF7; hgnc 6122; GeneID 3665
- IRF3_homodimer_complex_cell: symbol csa45; levels 0-1; hgnc 6118; UniProt Q14653 IRF3; Ensembl ENSG00000126456; refseq NM_001571; hgnc IRF3; GeneID 3661
- AP-1_complex_nucleus: symbol csa35; levels 0-1; GeneID 3725; hgnc 6204; UniProt P05412 JUN; hgnc JUN; Ensembl ENSG00000177606; refseq NM_002228; hgnc 3796; Ensembl ENSG00000170345
- RIG1_MDA5_complex: symbol csa23; levels 0-1; hgnc 18873; GeneID 64135; refseq NM_022168; Ensembl ENSG00000115267; UniProt Q9BYX4 IFIH1; EC 3.6.4.13; hgnc IFIH1; GeneID 23586
- AP-1_complex_cell: symbol csa10; levels 0-1; hgnc 3796; Ensembl ENSG00000170345; refseq NM_005252; UniProt P01100 FOS; GeneID 2353; hgnc FOS; GeneID 3725; hgnc 6204
- OAS1_EIF2AK_complex: symbol csa32; levels 0-1; hgnc OAS2; UniProt P29728 OAS2; GeneID 4939; hgnc 8087; Ensembl ENSG00000111335; refseq NM_001032731; EC 2.7.7.84; UniProt P00973 OAS1
- TAB1/2_TRAF6_TAK1_complex: symbol csa39; levels 0-1; hgnc TAB2; Ensembl ENSG00000055208; UniProt Q9NYJ8 TAB2; hgnc 17075; GeneID 23118; refseq NM_001292034; EC 2.3.2.27; GeneID 7189
- IFNAR_complex: symbol csa1; levels 0-1; fixed; hgnc 5432; UniProt P17181 IFNAR1; refseq NM_000629; Ensembl ENSG00000142166; hgnc IFNAR1; GeneID 3454; hgnc 5433; GeneID 3455
- TRAF3: symbol sa83; levels 0-1; hgnc TRAF3; Ensembl ENSG00000131323; EC 2.3.2.27; GeneID 7187; refseq NM_145725; UniProt Q13114 TRAF3; hgnc 12033
- TBK1: symbol sa61; levels 0-1; hgnc TBK1; Ensembl ENSG00000183735; UniProt Q9UHD2 TBK1; refseq NM_013254; hgnc 11584; EC 2.7.11.1; GeneID 29110
- M: symbol sa232; levels 0-1; fixed; UniProt M
- Azithromycin_drug: symbol sa170; levels 0-1; fixed; CHEBI:2955
- Viral_space_replication_phenotype: symbol sa162; levels 0-1; fixed
- Nsp1: symbol sa132; levels 0-1; fixed
- OAS3_cell: symbol sa157; levels 0-1; hgnc OAS3; UniProt Q9Y6K5 OAS3; Ensembl ENSG00000111331; refseq NM_006187; EC 2.7.7.84; hgnc 8088; GeneID 4940
- Nsp13: symbol sa167; levels 0-1; fixed; EC 2.7.7.48; EC 2.1.1.-; EC 3.4.19.12; EC 3.4.22.69; UniProt P0DTD1 rep; hgnc rep; EC 3.1.-.-; EC 3.4.22.-
- MAVS: symbol sa151; levels 0-1; UniProt Q7Z434 MAVS; hgnc MAVS; Ensembl ENSG00000088888; GeneID 57506; hgnc 29233; refseq NM_020746
- MAPK14: symbol sa64; levels 0-1; fixed; EC 2.7.11.24; Ensembl ENSG00000112062; hgnc 6876; UniProt Q16539 MAPK14; hgnc MAPK14; GeneID 1432; refseq NM_001315
- TRIM25: symbol sa201; levels 0-1; fixed; GeneID 7706; Ensembl ENSG00000121060; hgnc TRIM25; EC 2.3.2.27; hgnc 12932; UniProt Q14258 TRIM25; refseq NM_005082
- TAB2: symbol sa255; levels 0-1; fixed; hgnc TAB2; Ensembl ENSG00000055208; UniProt Q9NYJ8 TAB2; hgnc 17075; GeneID 23118; refseq NM_001292034
- DDX58_ubiquitinated: symbol sa155; levels 0-1; GeneID 23586; refseq NM_014314; Ensembl ENSG00000107201; EC 3.6.4.13; UniProt O95786 RIGI; hgnc 19102; hgnc DDX58
- NEMO: symbol sa265; levels 0-1; fixed
- STAT1_phosphorylated: symbol sa68; levels 0-1; refseq NM_007315; hgnc STAT1; UniProt P42224 STAT1; GeneID 6772; hgnc 11362; Ensembl ENSG00000115415
- EIF2AK: symbol sa51; levels 0-1
- OAS2_cell: symbol sa158; levels 0-1; hgnc OAS2; UniProt P29728 OAS2; GeneID 4939; hgnc 8087; Ensembl ENSG00000111335; refseq NM_001032731; EC 2.7.7.84
- IKKa: symbol sa266; levels 0-1; fixed
- IkB_phosphorylated: symbol sa278; levels 0-1
- RELA: symbol sa268; levels 0-1; fixed; hgnc 9955; Ensembl ENSG00000173039; GeneID 5970; refseq NM_021975; hgnc RELA; UniProt Q04206 RELA
- TANK: symbol sa209; levels 0-1; fixed; GeneID 10010; Ensembl ENSG00000136560; refseq NM_133484; UniProt Q92844 TANK; hgnc 11562; hgnc TANK
- IFNA1_rna: symbol sa39; levels 0-1; hgnc IFNA1; GeneID 3439; refseq NM_024013; UniProt P01562 IFNA1; hgnc 5417; Ensembl ENSG00000197919
- OAS1_cell: symbol sa159; levels 0-1; UniProt P00973 OAS1; GeneID 4938; refseq NM_001032409; hgnc OAS1; hgnc 8086; EC 2.7.7.84; Ensembl ENSG00000089127
- IRF3_phosphorylated: symbol sa121; levels 0-1; hgnc 6118; UniProt Q14653 IRF3; Ensembl ENSG00000126456; refseq NM_001571; hgnc IRF3; GeneID 3661
- Nsp15: symbol sa227; levels 0-1; fixed
- IFNA1_cell: symbol sa30; levels 0-1; hgnc IFNA1; GeneID 3439; refseq NM_024013; UniProt P01562 IFNA1; hgnc 5417; Ensembl ENSG00000197919
- Viral_space_dsRNA_rna_cell: symbol sa187; levels 0-1
- NAP1: symbol sa297; levels 0-1
- IRAK1/4: symbol sa314; levels 0-1; fixed
- IFNB1_extracellular_space_space: symbol sa3; levels 0-1; fixed; Ensembl ENSG00000171855; hgnc IFNB1; hgnc 5434; UniProt P01574 IFNB1; refseq NM_002176; GeneID 3456
- Nsp5: symbol sa251; levels 0-1; fixed
- Viral_space_dsRNA_rna_endosome: symbol sa259; levels 0-1; fixed
- JUN: symbol sa36; levels 0-1; fixed; GeneID 3725; hgnc 6204; UniProt P05412 JUN; hgnc JUN; Ensembl ENSG00000177606; refseq NM_002228
- TRIF: symbol sa240; levels 0-1; fixed
- Nsp16: symbol sa319; levels 0-1; fixed
- type_space_I_space_IFN_space_response_phenotype: symbol sa260; levels 0-1
- IFNA1_extracellular_space_space: symbol sa5; levels 0-1; fixed; hgnc IFNA1; GeneID 3439; refseq NM_024013; UniProt P01562 IFNA1; hgnc 5417; Ensembl ENSG00000197919
- STING1_ubiquitinated: symbol sa172; levels 0-1; hgnc STING1; UniProt Q86WV6 STING1; GeneID 340061; hgnc 27962; refseq NM_198282; Ensembl ENSG00000184584
- Nsp10: symbol sa317; levels 0-1; fixed
- OAS1_cell_active: symbol sa50; levels 0-1; UniProt P00973 OAS1; GeneID 4938; refseq NM_001032409; hgnc OAS1; hgnc 8086; EC 2.7.7.84; Ensembl ENSG00000089127
- IkB: symbol sa270; levels 0-1; fixed
- OAS3_cell_active: symbol sa80; levels 0-1; hgnc OAS3; UniProt Q9Y6K5 OAS3; Ensembl ENSG00000111331; refseq NM_006187; EC 2.7.7.84; hgnc 8088; GeneID 4940
- IFNB1_cell: symbol sa26; levels 0-1; Ensembl ENSG00000171855; hgnc IFNB1; hgnc 5434; UniProt P01574 IFNB1; refseq NM_002176; GeneID 3456
- Nsp14: symbol sa318; levels 0-1; fixed
- IRF9: symbol sa70; levels 0-1; fixed; UniProt Q00978 IRF9; refseq NM_001385400; Ensembl ENSG00000213928; hgnc IRF9; GeneID 10379; hgnc 6131
- IRF7_phosphorylated: symbol sa281; levels 0-1; UniProt Q92985 IRF7; Ensembl ENSG00000185507; refseq NM_001572; hgnc IRF7; hgnc 6122; GeneID 3665
- ISG15: symbol sa301; levels 0-1; Ensembl ENSG00000187608; refseq NM_005101; GeneID 9636; hgnc ISG15; UniProt P05161 ISG15; hgnc 4053
- TREML4: symbol sa166; levels 0-1; fixed; Ensembl ENSG00000188056; GeneID 285852; refseq NM_198153; hgnc TREML4; UniProt Q6UXN2 TREML4; hgnc 30807
- Proinflammatory_space_cytokine_space_expression_Inflammation_phenotype: symbol sa196; levels 0-1
- pp1ab: symbol sa184; levels 0-1; fixed
- Nsp6: symbol sa304; levels 0-1; fixed
- Nsp3: symbol sa123; levels 0-1; fixed; UniProt Nsp3
- ITCH: symbol sa204; levels 0-1; UniProt Q96J02 ITCH; EC 2.3.2.26; hgnc ITCH; Ensembl ENSG00000078747; refseq NM_001257137; GeneID 83737; hgnc 13890
- Orf9b: symbol sa139; levels 0-1; fixed; UniProt P0DTD2
- IFNB1_extracellular_space_space: symbol sa27; levels 0-1; Ensembl ENSG00000171855; hgnc IFNB1; hgnc 5434; UniProt P01574 IFNB1; refseq NM_002176; GeneID 3456
- TAB1: symbol sa254; levels 0-1; fixed; hgnc 18157; refseq NM_153497; UniProt Q15750 TAB1; Ensembl ENSG00000100324; hgnc TAB1; GeneID 10454
- RNF135: symbol sa202; levels 0-1; fixed; EC 2.3.2.27; UniProt Q8IUD6 RNF135; hgnc 21158; refseq NM_032322; hgnc RNF135; GeneID 84282; Ensembl ENSG00000181481
- OAS3_rna: symbol sa78; levels 0-1; hgnc OAS3; UniProt Q9Y6K5 OAS3; Ensembl ENSG00000111331; refseq NM_006187; hgnc 8088; GeneID 4940
- TYK2: symbol sa19; levels 0-1; fixed; EC 2.7.10.2; GeneID 7297; Ensembl ENSG00000105397; refseq NM_001385197; hgnc TYK2; hgnc 12440; UniProt P29597 TYK2
- TLR7: symbol sa55; levels 0-1; fixed; UniProt Q9NYK1 TLR7; hgnc 15631; refseq NM_016562; hgnc TLR7; Ensembl ENSG00000196664; GeneID 51284
- MAPK8: symbol sa63; levels 0-1; fixed; EC 2.7.11.24; refseq NM_001278547; Ensembl ENSG00000107643; hgnc MAPK8; UniProt P45983 MAPK8; hgnc 6881; GeneID 5599
- IKBKE: symbol sa116; levels 0-1; GeneID 9641; hgnc 14552; refseq NM_001193321; UniProt Q14164 IKBKE; EC 2.7.11.10; hgnc IKBKE; Ensembl ENSG00000263528
- Orf7a: symbol sa195; levels 0-1; fixed
- GRL0617_drug: symbol sa168; levels 0-1; fixed
- IFNB1_rna: symbol sa34; levels 0-1; Ensembl ENSG00000171855; hgnc IFNB1; hgnc 5434; UniProt P01574 IFNB1; refseq NM_002176; GeneID 3456
- RIP1: symbol sa247; levels 0-1; fixed
- IKKb: symbol sa267; levels 0-1; fixed
- Orf7b: symbol sa308; levels 0-1; fixed
- MNS_drug: symbol sa237; levels 0-1; fixed
- JAK1: symbol sa9; levels 0-1; fixed; hgnc JAK1; EC 2.7.10.2; hgnc 6190; GeneID 3716; Ensembl ENSG00000162434; UniProt P23458 JAK1; refseq NM_002227
- Orf6: symbol sa127; levels 0-1; fixed
- OAS2_cell_active: symbol sa76; levels 0-1; hgnc OAS2; UniProt P29728 OAS2; GeneID 4939; hgnc 8087; Ensembl ENSG00000111335; refseq NM_001032731; EC 2.7.7.84
- FOS: symbol sa87; levels 0-1; fixed; hgnc 3796; Ensembl ENSG00000170345; refseq NM_005252; UniProt P01100 FOS; GeneID 2353; hgnc FOS
- IFNA1_extracellular_space_space: symbol sa31; levels 0-1; hgnc IFNA1; GeneID 3439; refseq NM_024013; UniProt P01562 IFNA1; hgnc 5417; Ensembl ENSG00000197919
- E: symbol sa131; levels 0-1; fixed; UniProt E
- EIF2AK_rna: symbol sa48; levels 0-1
- TRAF6_ubiquitinated: symbol sa59; levels 0-1; EC 2.3.2.27; GeneID 7189; Ensembl ENSG00000175104; UniProt Q9Y4K3 TRAF6; hgnc 12036; refseq NM_145803; hgnc TRAF6
- OAS1_rna: symbol sa45; levels 0-1; UniProt P00973 OAS1; GeneID 4938; refseq NM_001032409; hgnc OAS1; hgnc 8086; Ensembl ENSG00000089127
- ISG_space_expression_antiviral_space_response_phenotype: symbol sa81; levels 0-1
- MAP3K7: symbol sa86; levels 0-1; UniProt O43318 MAP3K7; Ensembl ENSG00000135341; refseq NM_145331; hgnc 6859; GeneID 6885; hgnc MAP3K7; EC 2.7.11.25
- N: symbol sa140; levels 0-1; fixed
- NFKB1: symbol sa269; levels 0-1; fixed; GeneID 4790; Ensembl ENSG00000109320; hgnc NFKB1; hgnc 7794; UniProt P19838 NFKB1; refseq NM_003998
- IFIH1: symbol sa154; levels 0-1; hgnc 18873; GeneID 64135; refseq NM_022168; Ensembl ENSG00000115267; UniProt Q9BYX4 IFIH1; EC 3.6.4.13; hgnc IFIH1
- TLR9: symbol sa238; levels 0-1; fixed; UniProt Q9NR96 TLR9; GeneID 54106; Ensembl ENSG00000239732; hgnc TLR9; refseq NM_017442; hgnc 15633
- Orf3a: symbol sa194; levels 0-1; fixed
- STAT2_phosphorylated: symbol sa69; levels 0-1; UniProt P52630 STAT2; hgnc STAT2; hgnc 11363; GeneID 6773; refseq NM_005419; Ensembl ENSG00000170581
- TAK1: symbol sa257; levels 0-1; fixed
- OAS2_rna: symbol sa74; levels 0-1; hgnc OAS2; UniProt P29728 OAS2; GeneID 4939; hgnc 8087; Ensembl ENSG00000111335; refseq NM_001032731
- ISG15_rna: symbol sa299; levels 0-1; Ensembl ENSG00000187608; refseq NM_005101; GeneID 9636; hgnc ISG15; UniProt P05161 ISG15; hgnc 4053
- MYD88: symbol sa57; levels 0-1; fixed; GeneID 4615; Ensembl ENSG00000172936; UniProt Q99836 MYD88; hgnc MYD88; hgnc 7562; refseq NM_002468

Logical rules
- TRAF3_TBK1_IKBKE_complex_cell: level 1 if csa19 = 1 and sa83 = 1 and sa184 = 0; otherwise 0
   inputs: TBK1_IKBKE_complex (activates), TRAF3 (activates), pp1ab (inhibits)
   PMID 24622840
- TRAF3_TANK_TBK1_IKKepsilon_complex: level 1 if (csa37 = 1 or sa151 = 1) and csa26 = 1 and sa209 = 1 and sa232 = 0; otherwise 0
   inputs: TRAF3_TBK1_IKBKE_complex_cell_active (activates), TANK (activates), TLR3_TRIF_complex (activates), MAVS (activates), M (inhibits)
   PMID 33037393, PMID 19380580, PMID 18089727
- IkB_p50_p65_complex_cell (csa41): level 1 if sa268 = 1 and sa269 = 1 and sa270 = 1; otherwise 0
   inputs: RELA (activates), NFKB1 (activates), IkB (activates)
   PMID 33139913, PMID 31426357
- TLR3_TRIF_RIPK1_complex: level 1 if csa37 = 1 and sa247 = 1; otherwise 0
   inputs: TLR3_TRIF_complex (activates), RIP1 (activates)
- JAK1_TYK2_complex: level 1 if (csa2 = 1 or csa3 = 1) and sa9 = 1 and sa19 = 1; otherwise 0
   inputs: JAK1 (activates), TYK2 (activates), IFNA1_IFNAR_complex (activates), IFNB1_IFNAR_complex (activates)
   PMID 31226023
- IFNB1_IFNAR_complex: level 1 if csa1 = 1 and sa3 = 1 and sa27 = 1; otherwise 0
   inputs: IFNAR_complex (activates), IFNB1_extracellular_space_space (sa3) (activates), IFNB1_extracellular_space_space (sa27) (activates)
   PMID 31226023, PMID 32913009, PMID 24362405
- IRF3_homodimer_complex_nucleus: level 1 if csa45 = 1 and sa127 = 0; otherwise 0
   inputs: IRF3_homodimer_complex_cell (activates), Orf6 (inhibits)
   PMID 32979938
- STAT1/2_IRF9_complex: level 1 if (sa166 = 1 or csa9 = 1) and sa68 = 1 and sa70 = 1 and sa69 = 1 and sa127 = 0 and sa251 = 0; otherwise 0
   inputs: STAT1_phosphorylated (activates), IRF9 (activates), STAT2_phosphorylated (activates), Orf6 (inhibits), TREML4 (activates), JAK1_TYK2_complex (activates), Nsp5 (inhibits)
   PMID 31226023, PMID 33024073
- IFNA1_IFNAR_complex: level 1 if csa1 = 1 and sa5 = 1 and sa31 = 1; otherwise 0
   inputs: IFNAR_complex (activates), IFNA1_extracellular_space_space (sa5) (activates), IFNA1_extracellular_space_space (sa31) (activates)
   PMID 31226023, PMID 32913009
- NLRP3_inflammasome_complex: level 1 if (sa131 = 1 or csa34 = 1) and sa237 = 0; otherwise 0
   inputs: E (activates), p50_p65_complex_nucleus (activates), MNS_drug (inhibits)
   PMID 32133002, PMID 24265316, PMID 28531279
   SIGNOR-SCIR 3,4-methylenedioxy-β-nitrostyrene inhibits NLRP3 inflammasome activation by blocking assembly of the inflammasome
- p50_p65_complex_cell: level 1 if csa42 = 1; otherwise 0
   inputs: IkB_p50_p65_complex_cell (csa42) (activates)
- TRAF3_TBK1_IKBKE_complex_cell_active: level 1 if csa25 = 1 and sa172 = 1 and sa184 = 0; otherwise 0
   inputs: TRAF3_TBK1_IKBKE_complex_cell (activates), STING1_ubiquitinated (activates), pp1ab (inhibits)
   PMID 24622840
- ISG15_Nsp3_complex: level 1 if sa301 = 1 and sa123 = 1 and sa168 = 0; otherwise 0
   inputs: ISG15 (activates), Nsp3 (activates), GRL0617_drug (inhibits)
   PMID 33473130
- IKKa_IKKb_NEMO_complex: level 1 if sa265 = 1 and sa266 = 1 and sa267 = 1 and csa39 = 1; otherwise 0
   inputs: NEMO (activates), IKKa (activates), IKKb (activates), TAB1/2_TRAF6_TAK1_complex (activates)
   PMID 33139913, PMID 31426357
- MYD88_TRAM_complex: level 1 if (sa166 = 1 or sa55 = 1 or sa238 = 1 or sa259 = 1) and sa57 = 1 and sa314 = 1; otherwise 0
   inputs: MYD88 (activates), IRAK1/4 (activates), TREML4 (activates), TLR7 (activates), TLR9 (activates), Viral_space_dsRNA_rna_endosome (activates)
   PMID 31226023, PMID 18089727
- p50_p65_complex_nucleus: level 1 if csa21 = 1; otherwise 0
   inputs: p50_p65_complex_cell (activates)
   PMID 31226023
- TLR4_TRIF_TRAM_complex: level 1 if sa240 = 1 and sa314 = 1; otherwise 0
   inputs: TRIF (activates), IRAK1/4 (activates)
- TLR3_TRIF_complex: level 1 if (sa259 = 1 or sa170 = 1) and sa240 = 1; otherwise 0
   inputs: TRIF (activates), Viral_space_dsRNA_rna_endosome (activates), Azithromycin_drug (activates)
   PMID 33348292
- TBK1_IKBKE_complex: level 1 if (sa83 = 1 or sa297 = 1 or sa170 = 1) and sa61 = 1 and sa116 = 1 and sa123 = 0; otherwise 0
   inputs: TBK1 (activates), IKBKE (activates), TRAF3 (activates), Nsp3 (inhibits), NAP1 (activates), Azithromycin_drug (activates)
   PMID 31226023, PMID 33348292, PMID 19380580
- MAPK8/14_complex: level 1 if (sa61 = 1 or sa86 = 1) and sa64 = 1 and sa63 = 1; otherwise 0
   inputs: MAPK14 (activates), MAPK8 (activates), TBK1 (activates), MAP3K7 (activates)
   PMID 31226023
- ISRE_complex: level 1 if csa4 = 1 and sa127 = 0; otherwise 0
   inputs: STAT1/2_IRF9_complex (activates), Orf6 (inhibits)
   PMID 32979938
- IkB_p50_p65_complex_cell (csa42): level 1 if csa41 = 1 and csa40 = 1; otherwise 0
   inputs: IkB_p50_p65_complex_cell (csa41) (activates), IKKa_IKKb_NEMO_complex (activates)
- IRF7_homodimer_complex: level 1 if sa281 = 1 and sa281 = 1; otherwise 0
   inputs: IRF7_phosphorylated (activates)
- IRF3_homodimer_complex_cell: level 1 if sa121 = 1 and sa121 = 1; otherwise 0
   inputs: IRF3_phosphorylated (activates)
- AP-1_complex_nucleus: level 1 if csa10 = 1; otherwise 0
   inputs: AP-1_complex_cell (activates)
   PMID 31226023
- RIG1_MDA5_complex: level 1 if sa155 = 1 and sa154 = 1 and sa187 = 1 and sa140 = 0 and sa227 = 0 and sa232 = 0 and sa317 = 0 and sa318 = 0 and sa319 = 0 and sa227 = 0; otherwise 0
   inputs: DDX58_ubiquitinated (activates), IFIH1 (activates), N (inhibits), Nsp15 (inhibits), M (inhibits), Nsp10 (inhibits), Nsp14 (inhibits), Nsp16 (inhibits), Viral_space_dsRNA_rna_cell (activates)
   PMID 31226023, PMID 32726355, PMID 19052324
- AP-1_complex_cell: level 1 if (sa131 = 1 or csa8 = 1) and sa36 = 1 and sa87 = 1; otherwise 0
   inputs: JUN (activates), FOS (activates), E (activates), MAPK8/14_complex (activates)
   PMID 31226023
- OAS1_EIF2AK_complex: level 1 if sa50 = 1 and sa80 = 1 and sa51 = 1 and sa76 = 1; otherwise 0
   inputs: OAS1_cell_active (activates), OAS3_cell_active (activates), EIF2AK (activates), OAS2_cell_active (activates)
   PMID 31226023
- TAB1/2_TRAF6_TAK1_complex: level 1 if sa254 = 1 and sa255 = 1 and sa59 = 1 and sa257 = 1 and csa38 = 1; otherwise 0
   inputs: TAB1 (activates), TAB2 (activates), TRAF6_ubiquitinated (activates), TAK1 (activates), TLR3_TRIF_RIPK1_complex (activates)
- TRAF3: level 1 if csa20 = 1 and sa123 = 0; otherwise 0
   inputs: MYD88_TRAM_complex (activates), Nsp3 (inhibits)
   PMID 31226023, PMID 18089727
- TBK1: level 1 if (sa116 = 1 or sa172 = 1 or sa151 = 1) and sa167 = 0; otherwise 0
   inputs: IKBKE (activates), STING1_ubiquitinated (activates), MAVS (activates), Nsp13 (inhibits)
   PMID 24622840, PMID 25636800, PMID 26631542, PMID 32979938, PMID 33337934, PMID 32733001
   SIGNOR-SCISOVG: SIGNOR-260155: SIGNOR-260153: SIGNOR-260145: SIGNOR-260593
- OAS3_cell: level 1 if sa78 = 1; otherwise 0
   inputs: OAS3_rna (activates)
   PMID 31226023
   WP4868
- MAVS: level 1 if csa23 = 1 and sa139 = 0 and sa204 = 0; otherwise 0
   inputs: RIG1_MDA5_complex (activates), Orf9b (inhibits), ITCH (inhibits)
   PMID 31226023, PMID 19052324, PMID 25135833
   SIGNOR-SCISOVG: SIGNOR-260139: SIGNOR-260140: SIGNOR-260241:
- DDX58_ubiquitinated: level 1 if (sa201 = 1 or sa202 = 1 or sa170 = 1) and sa140 = 0 and sa251 = 0; otherwise 0
   inputs: N (inhibits), TRIM25 (activates), RNF135 (activates), Nsp5 (inhibits), Azithromycin_drug (activates)
   PMID 25581309, PMID 33024073, PMID 33348292, PMID 28148787
- STAT1_phosphorylated: level 1 if sa132 = 0 and sa308 = 0 and sa194 = 0 and sa304 = 0 and sa167 = 0 and sa232 = 0; otherwise 0
   inputs: Nsp1 (inhibits), Orf7b (inhibits), Orf3a (inhibits), Nsp6 (inhibits), Nsp13 (inhibits), M (inhibits)
   PMID 32979938
- EIF2AK: level 1 if sa48 = 1 or sa227 = 0; otherwise 0
   inputs: EIF2AK_rna (activates), Nsp15 (inhibits)
   PMID 31226023, PMID 31226023
   WP4868
- OAS2_cell: level 1 if sa74 = 1; otherwise 0
   inputs: OAS2_rna (activates)
   PMID 31226023
   WP4868
- IkB_phosphorylated: level 1 if csa42 = 1; otherwise 0
   inputs: IkB_p50_p65_complex_cell (csa42) (activates)
- IFNA1_rna: level 1 if csa35 = 1 and csa34 = 1 and csa44 = 1; otherwise 0
   inputs: AP-1_complex_nucleus (activates), p50_p65_complex_nucleus (activates), IRF7_homodimer_complex (activates)
   PMID 31226023
- OAS1_cell: level 1 if sa45 = 1; otherwise 0
   inputs: OAS1_rna (activates)
   PMID 31226023
   WP4868
- IRF3_phosphorylated: level 1 if (sa151 = 1 or csa29 = 1) and sa123 = 0 and sa140 = 0 and csa27 = 0 and sa127 = 0 and sa184 = 0 and sa304 = 0 and sa227 = 0; otherwise 0
   inputs: Nsp3 (inhibits), N (inhibits), Orf8_complex (inhibits), Orf6 (inhibits), pp1ab (inhibits), MAVS (activates), TRAF3_TANK_TBK1_IKKepsilon_complex (activates), Nsp6 (inhibits), Nsp15 (inhibits)
   PMID 17761676, PMID 25636800, PMID 17108024, PMID 32979938, PMID 29294448, PMID 14679297
   SIGNOR-SCISOVG: SIGNOR-260239: SIGNOR-260240: SIGNOR-260249: SIGNOR-260154: SIGNOR-260337: SIGNOR-260338: SIGNOR-260339: SIGNOR-120355: SIGNOR-178395: SIGNOR-178399: SIGNOR-178403: SIGNOR-178411: SIGNOR-178420: SIGNOR-178391: SIGNOR-260143
- IFNA1_cell: level 1 if sa39 = 1; otherwise 0
   inputs: IFNA1_rna (activates)
   PMID 31226023
- Viral_space_dsRNA_rna_cell: level 1 if sa187 = 1 and sa162 = 1 and sa31 = 0 and sa27 = 0; otherwise 0
   inputs: Viral_space_dsRNA_rna_cell (activates), Viral_space_replication_phenotype (activates), IFNA1_extracellular_space_space (sa31) (inhibits), IFNB1_extracellular_space_space (sa27) (inhibits)
   PMID 31226023, PMID 32665127
   SIGNOR-SCISOVG: SIGNOR-260587
- NAP1: level 1 if csa47 = 1; otherwise 0
   inputs: TLR4_TRIF_TRAM_complex (activates)
- type_space_I_space_IFN_space_response_phenotype: level 1 if sa31 = 1 or sa27 = 1; otherwise 0
   inputs: IFNA1_extracellular_space_space (sa31) (activates), IFNB1_extracellular_space_space (sa27) (activates)
- STING1_ubiquitinated: level 1 if sa151 = 1 and sa184 = 0; otherwise 0
   inputs: MAVS (activates), pp1ab (inhibits)
   PMID 24622840, PMID 22312431
   SIGNOR-SCISOVG: SIGNOR-260247: SIGNOR-260152
- OAS1_cell_active: level 1 if sa159 = 1 and sa227 = 0; otherwise 0
   inputs: OAS1_cell (activates), Nsp15 (inhibits)
   PMID 31226023
- OAS3_cell_active: level 1 if sa157 = 1 and sa227 = 0; otherwise 0
   inputs: OAS3_cell (activates), Nsp15 (inhibits)
   PMID 31226023
- IFNB1_cell: level 1 if sa34 = 1; otherwise 0
   inputs: IFNB1_rna (activates)
   PMID 31226023
- IRF7_phosphorylated: level 1 if csa29 = 1; otherwise 0
   inputs: TRAF3_TANK_TBK1_IKKepsilon_complex (activates)
   PMID 19380580
- ISG15: level 1 if sa299 = 1; otherwise 0
   inputs: ISG15_rna (activates)
   PMID 29769653
- Proinflammatory_space_cytokine_space_expression_Inflammation_phenotype: level 1 if csa34 = 1 or csa30 = 1; otherwise 0
   inputs: p50_p65_complex_nucleus (activates), NLRP3_inflammasome_complex (activates)
   PMID 20457564, PMID 32133002
   SIGNOR-SCIR
- ITCH: level 1 if sa139 = 1; otherwise 0
   inputs: Orf9b (activates)
   PMID 25135833
   Also, acting on mitochondria ORF-9b targets the mitochondrial-associated adaptor molecule MAVS signalosome by usurping poly(C)-binding protein 2 (PCBP2) and the HECT domain E3 ligase AIP4 to trigger the degradation of MAVS, TRAF3, and TRAF6. This severely limits host cell interferon responses. Reducing either PCBP2 or AIP4 expression substantially reversed the ORF-9b mediated reduction of MAVS and the suppression of anti-viral transcriptional responses.
- IFNB1_extracellular_space_space (sa27): level 1 if sa26 = 1; otherwise 0
   inputs: IFNB1_cell (activates)
   PMID 31226023
- OAS3_rna: level 1 if csa6 = 1 and csa46 = 1; otherwise 0
   inputs: ISRE_complex (activates), IRF3_homodimer_complex_nucleus (activates)
   PMID 31226023
   WP4868
- IKBKE: level 1 if sa61 = 1 and sa123 = 0; otherwise 0
   inputs: Nsp3 (inhibits), TBK1 (activates)
   PMID 18353649, PMID 31226023, PMID 25636800
   SIGNOR-SCISOVG: SIGNOR-178053: SIGNOR-260144: SIGNOR-260592
- IFNB1_rna: level 1 if csa35 = 1 and csa34 = 1 and csa46 = 1 and csa44 = 1 and sa170 = 1; otherwise 0
   inputs: AP-1_complex_nucleus (activates), p50_p65_complex_nucleus (activates), IRF3_homodimer_complex_nucleus (activates), IRF7_homodimer_complex (activates), Azithromycin_drug (activates)
   PMID 31226023, PMID 33348292
- OAS2_cell_active: level 1 if sa158 = 1 and sa227 = 0; otherwise 0
   inputs: OAS2_cell (activates), Nsp15 (inhibits)
   PMID 31226023
- IFNA1_extracellular_space_space (sa31): level 1 if sa30 = 1; otherwise 0
   inputs: IFNA1_cell (activates)
   PMID 31226023
- EIF2AK_rna: level 1 if csa6 = 1 and csa46 = 1; otherwise 0
   inputs: ISRE_complex (activates), IRF3_homodimer_complex_nucleus (activates)
   PMID 31226023
   WP4868
- TRAF6_ubiquitinated: level 1 if csa20 = 1 and sa123 = 0 and sa204 = 0; otherwise 0
   inputs: MYD88_TRAM_complex (activates), Nsp3 (inhibits), ITCH (inhibits)
   PMID 31226023, PMID 25135833, PMID 18089727
- OAS1_rna: level 1 if csa6 = 1 and csa46 = 1; otherwise 0
   inputs: ISRE_complex (activates), IRF3_homodimer_complex_nucleus (activates)
   PMID 31226023
   WP4868
- ISG_space_expression_antiviral_space_response_phenotype: level 1 if csa34 = 1 or sa123 = 0 or sa301 = 1 or csa32 = 1 or sa170 = 1; otherwise 0
   inputs: p50_p65_complex_nucleus (activates), Nsp3 (inhibits), ISG15 (activates), OAS1_EIF2AK_complex (activates), Azithromycin_drug (activates)
   PMID 12692549, PMID 31226023, PMID 31226023
- MAP3K7: level 1 if sa59 = 1; otherwise 0
   inputs: TRAF6_ubiquitinated (activates)
   PMID 31226023
- IFIH1: level 1 if sa170 = 1 and sa227 = 0; otherwise 0
   inputs: Nsp15 (inhibits), Azithromycin_drug (activates)
   PMID 33348292, PMID 28158275
   SIGNOR-SCISOVG
- STAT2_phosphorylated: level 1 if sa195 = 0 and sa308 = 0 and sa304 = 0 and sa167 = 0; otherwise 0
   inputs: Orf7a (inhibits), Orf7b (inhibits), Nsp6 (inhibits), Nsp13 (inhibits)
   PMID 32979938
- OAS2_rna: level 1 if csa6 = 1 and csa46 = 1; otherwise 0
   inputs: ISRE_complex (activates), IRF3_homodimer_complex_nucleus (activates)
   PMID 31226023
   WP4868
- ISG15_rna: level 1 if csa6 = 1; otherwise 0
   inputs: ISRE_complex (activates)
   PMID 29769653, PMID 32553163